Relations of Homo sapiens TTTY18 in Comparative Toxicogenomics Database, through Pathway Commons

TTTY18 is affected by benzo[a]pyrene [PMID 27901495]; rotenone [PMID 29955902].